# misshapen like kinase 1
Class: enzyme
Family: MSN subfamily
Genes: human MINK1; mouse Mink1; rat Mink1

Ligands:
PF-03715455 (inhibitor, inhibition; pIC50 8.2; human; PMID 21888439)
PF06260933 (inhibitor, inhibition; pIC50 8.1; human; PMID 26617966)
pexmetinib (inhibitor, inhibition; pIC50 7.6; human; PMID 27287719)